Pathway figure: From big data to diagnosis and prognosis: gene expression signatures in liver hepatocellular carcinoma
Paper: From big data to diagnosis and prognosis: gene expression signatures in liver hepatocellular carcinoma. Hong Yang, et al. PeerJ. 2017;5:e3089. PMC5354077, F8
Text mining of the figure suggests these Homo sapiens genes: FAS, MAL, DAO

Caption: The figure was modified according to Pathway mapping tools (http://www.genome.jp/kegg/mapper.html). Thirty genes from the current study were colored in green. Four significant genes (BIRC5, E2F1, CCNE1 and CDKN2A) providing the highest Area Under Curves (AUCs) were put in red, which located in different parts of the pathway.
